YLR345W (SGD:S000004337)
GO-CAM causal activity model. Organism: Saccharomyces cerevisiae S288C.

Annotated activities:
- YLR345W has 6-phosphofructo-2-kinase activity [PMID 15494396]
- YLR345W acts in regulation of glycolytic process [PMID 15494396]
- YLR345W acts in fructose 2,6-bisphosphate metabolic process [PMID 15494396]
Other statements:
- YLR345W (located in cytoplasm) [PMID 14562095]